Pharmacological Modulation of Nrf2/HO-1 Signaling Pathway as a Therapeutic Target of Parkinson’s Disease
Pharmacological Modulation of Nrf2/HO-1 Signaling Pathway as a Therapeutic Target of Parkinson’s Disease. Yumin Wang, et al. Front Pharmacol. 2021;12:757161. PMC8650509, F7

Schematic representation of bioactive compounds-mediated neuroprotective against PD through activating Nrf2/ARE/HO-1 pathway.

Automatic matches of the figure's words to Mus musculus gene names (unchecked): Keap1, Pd, Rac1, 106821731
